Candidate Homo sapiens genes, from OCR of the figure and alias matching: MYD88, IRAK1, TRAF6, CCR2, IGF1, NLRP3, S1PR1, C1QA, ADAM17, MERTK

Caption: Mechanisms of action by which extracellular vesicles (EVs) exert their immunomodulatory effects after myocardial injury. EVs can modulate immune cell response after cardiac damage in two ways: reducing monocyte infiltration and modulating macrophage polarization. (a,c) Different microRNAs (miRNAs) are responsible for decreasing pro-inflammatory cytokine and chemokine secretion on different cell types in the heart, which reduces cardiac inflammation. (b) miR-24-3p decreases the expression of C-C chemokine receptor type 2 (CCR2) on the surface of monocytes, reducing their recruitment in the heart where high levels of C-C chemokine ligand 2 (CCL2) are present. (d) Pregnancy-associated plasma protein-A (PAPP-A) increases the extracellular levels of insulin growth factor-1 (IGF-1), which decreases the pro-inflammatory phenotype on macrophages. (e–h) Embryonic stem cell (ESC) and mesenchymal stem cell (MSC)-derived EVs stimulate anti-inflammatory M2 polarization on macrophages via different molecular mechanisms: inhibition of toll-like receptor 4 (TLR4) and NOD-, LRR- and pyrin domain-containing protein 3 (NLRP3) pathway, inhibition of nuclear translocation of nuclear factor-κB (NF-κB) or activation of phosphoinositide 3-kinase/protein kinase B (PI3K/AKT) and sphingosine-1-phosphate receptor 1 (S1PR1) pathway. (i,j) Cardiosphere-derived cell (CDC)-derived EVs increase phagocytosis activity by increasing complement factor C1qa expression or via unknown pathways. (k) CDC-EVs enriched in miR-26a suppressed disintegrin and metalloprotease 17 (Adam17) on macrophages, which sustains tyrosine-protein kinase Mer (MERTK) expression by decreasing the cleavage of this receptor, enhancing the efferocytosis ability of macrophages. A question mark is placed inside of an EV (circle) or before an arrow in case of the EV cargo responsible for the therapeutic effect is unknown. The mechanism of action exerted by the EVs is unknown when the question mark is positioned next to the arrow. Ly6C, lymphocyte antigen 6C.
Paper: Targeting Inflammation after Myocardial Infarction: A Therapeutic Opportunity for Extracellular Vesicles?. Margarida Viola, et al. Int J Mol Sci. 2021 Aug;22(15):7831. PMC8346058, F2
Pathway figure: Targeting Inflammation after Myocardial Infarction: A Therapeutic Opportunity for Extracellular Vesicles?
